# methylphosphothioglycerate phosphatase
EC 3.1.3.14
Class: Hydrolases > Acting on ester bonds > Phosphoric-monoester hydrolases
Systematic name: S-methyl-3-phospho-1-thio-D-glycerate phosphohydrolase
Also called: methylthiophosphoglycerate phosphatase

## Reaction
- S-methyl-3-phospho-1-thio-D-glycerate + H2O = S-methyl-1-thio-D-glycerate + phosphate

## Reactions in KEGG
- S-Methyl-3-phospho-1-thio-D-glycerate + H2O <=> S-Methyl-1-thio-D-glycerate + Orthophosphate (R04317)

## Substrates
- S-methyl-3-phospho-1-thio-D-glycerate; H2O

## Products
- S-methyl-1-thio-D-glycerate; phosphate

## History
- EC 3.1.3.14 created 1961

## References
- BLACK S and WRIGHT NG. Enzymatic formation of glyceryl and phosphoglyceryl methylthiol esters. J Biol Chem 221:171-80 (1956) PMID:13345808
